Text mining of the figure suggests these Homo sapiens genes: CYP11A1, STAR, CYP11B2, CYP21A2, HSD3B2, CYP11B1, CYP17A1, HSD11B2, AKR1C3, SULT2A1

Caption: Steroidogenesis pathway in 21-hydroxylase deficiency. Genetic defect in CYP21A2 results in accumulation of androgenic precursors 17-hydroxyprogesterone and androstenedione (shown in green font). These precursors are then diverted towards the synthesis of androgens including testosterone and 11-oxygenated androgens (11OHA4, 11KA4, 11KT, and 11OHT) shown with yellow arrows. CYP11B1 and CY11B2 are exclusively expressed in the adrenals while HSD11β2 is expressed in the peripheral tissues, predominantly kidneys. The remaining enzymes are expressed in all steroidogenic tissues. Abbreviations: StAR, steroidogenic acute regulatory protein; DHEA, dehydroepiandrosterone; DHEA-S, dehydroepiandrosterone sulphate; 11OHA4, 11-hydroxyandrostenedione; 11KA4, 11-ketoandrostenedione; 11KT, 11-ketotestosterone; 11OHT, 11-hydroxytestosterone; HSD11β2, 11β-hydroxysteroid dehydrogenase isoenzyme 2.
Paper: 11-Oxygenated Androgens Useful in the Setting of Discrepant Conventional Biomarkers in 21-Hydroxylase Deficiency. Smita Jha, et al. J Endocr Soc. 2021 Feb 1;5(2):bvaa192. PMC7796775, F1
Pathway figure: Steroidogenesis pathway in 21-hydroxylase deficiency
